RAPGEFL1: pathway-derived functional interactions
Reactome functional interaction network. Organism: Homo sapiens.

RAPGEFL1 is acted on by [expression control] PAX5, TCF12.